LINC01633 (Homo sapiens): relations recorded in Comparative Toxicogenomics Database

LINC01633 is affected by S-(1,2-dichlorovinyl)-L-cysteine [PMID 35811015]; lipopolysaccharide [PMID 35811015].